Text mining of the figure suggests these Homo sapiens genes: CPD, OPTN, C9orf72, SNCA, LRRK2, TBK1, PICALM, PARK7, PRKN, PINK1, FUS, CHMP2B, UBQLN2, VCP, VPS35, RIN3, PLD3, PLA2G6, SYNJ1, CD2AP, TREM2, GRN, FIG4, ATP13A2
Text mining of the figure suggests these Mus musculus genes: Pd, Cpd, Optn, C9orf72, T2, Snca, Lrrk2, Tbk1, Picalm, Park7, Prkn, Pink1, Fus, Sod1, Chmp2b, Ubqln2, Vcp, Vps35, Rin3, Pld3, Pla2g6, Synj1, Cd2ap, Trem2, Grn, Fig4, Atp13a2

Caption: The neurodegenerative diseases amyotrophic lateral sclerosis (ALS), frontotemporal dementia (FTD), Parkinson disease (PD) and late-onset Alzheimer disease (LOAD) occur predominantly without known genetic causes. Even within the small proportion of cases for which monogenic aetiologies or risk loci have been identified, convergent pathophysiology remains elusive. To begin to understand the role of autophagy in these mechanisms of disease, disease-causative, disease-associated and disease-susceptibility genes for familial or known genetic forms of ALS/FTD, PD and LOAD are mapped onto their putative sites of function in the autophagy pathway. a | Schematic of autophagosome biogenesis and cargo capture, autophagosome maturation, and fusion of structures to lysosomes for degradation. b | In ALS/FTD, mutations in FUS (encoding fused in sarcoma (FUS)), TARDBP (encoding TAR DNA-binding protein 43 (TDP43)) and SOD1 (encoding superoxide dismutase 1 (SOD1)) can cause disease, and their protein products as well as UBQLN2 have been identified as autophagic cargo and can accumulate in tissue from idiopathic cases and cases with other genetic aetiologies. Other genetic aetiologies include hexanucleotide repeat expansion at the C9ORF72 locus, whose protein product forms a complex that is implicated in autophagosome biogenesis. Optineurin (OPTN) and p62 are known autophagy adaptors, which are phosphorylated by TANK-binding kinase 1 (TBK1), an event essential for targeting these adaptors and their associated cargoes for autophagic degradation. VCP, progranulin (GRN) and FIG4 are implicated in membrane trafficking and lysosome function. c | In PD, mutations in PINK1 and PRKN (encoding parkin) can cause autosomal recessive, early-onset PD, with cell biological studies connecting them to mitophagy. SNCA encodes α-synuclein (SNCA), a cargo for autophagy and a pathological component of Lewy bodies in brain tissue from patients with idiopathic PD and other synucleinopathies. SNCA and leucine-rich repeat kinase 2 (LRRK2) have been broadly associated with different steps of autophagy. Other known causes of familial PD are primarily associated with autophagosome maturation. d | The genetic determinants of AD are not well understood, but a number of risk loci for the development of LOAD have been identified. The risk-associated genes have roles in the regulation of endocytic transport or are localized to the lysosome. These include TREM2, APOE4, BIN1, CD2AP, PICALM and PLD3. Orange ovals depict protein cargoes that are degraded by autophagy and can be mutated in disease, and beige ovals represent all other types of molecular players. BIN1, bridging integrator 1; CD2AP, CD2-associated protein; CHMP2A, charged multivesicular body protein 2A; PINK1, PTEN-induced kinase 1; PLD3, phospholipase D3; SYNJ1, synaptojanin 1.
Paper: Macroautophagy in CNS health and disease. Christopher J. Griffey, et al. Nat Rev Neurosci. ;23(7):411-427. PMC9282724, F3
Pathway figure: Models of autophagy dysfunction in neurodegenerative diseases
